A Systems Biology Approach Identifies a R2R3 MYB Gene Subfamily with Distinct and Overlapping Functions in Regulation of Aliphatic Glucosinolates
A Systems Biology Approach Identifies a R2R3 MYB Gene Subfamily with Distinct and Overlapping Functions in Regulation of Aliphatic Glucosinolates. Ida Elken Sønderby, et al. PLoS One. 2007;2(12):e1322. PMC2147653, F1

A. The chain-elongation machinery. Methionine enters the chain-elongation cycle via deamination by BCAT4 and is subsequently condensed with acetyl-CoA in a reaction catalyzed by MAM1 and MAM3. MAM1 can catalyze one to four condensation cycles, whereas MAM3 catalyzes one to six cycles. Subsequently, an isomerization and oxidation-decarboxylation step occurs and the molecule can re-enter the cycle or enter the core pathway following a transamination step. B. Synthesis of the core methylthio glucosinolate structure. The first enzymatic step has side chain specificity with CYP79F1 that converts both short- and long- chained methionine derivatives (n = 1–6) to the corresponding aldoxime whereas CYP79F2 only takes the long-chained methionine derivatives (n = 5–6). C. Secondary modifications. Short- and long-chained methylthio glucosinolates can be secondarily modified to methylsulfinyl glucosinolates in Col-0 leaves. In the seeds, the short-chained methylsulfinyl glucosinolates can be further modified to hydroxy and benzoyloxy forms. Characterized enzymes in the pathway are noted next to the reaction arrows.
